Curated chemical-gene interactions, Comparative Toxicogenomics Database
Organism: Gallus gallus

Interactions in context:
- the compound binds to and results in increased activity of ESR1 protein (PMID 33049310)

Compound: metolachlor (MeSH C051786)
